SynGO synapse annotation of Cdh1
GO-CAM causal activity model. Organism: Rattus norvegicus.
Rationale: The authors found that Cdh1 is concentrated in the detergent-resistant post-synaptic fractions of adult rat brain, which suggests that there is a tight association between APC and postsynaptic proteins (Fig. 5d). 28/8/2017 Pim - Functional data shows that APC/Cdh1 mediates ubituitination of AMPARs, and "Reduction of synaptic strength by ephrin-A1 or chronic treatment of bicuculline depends on APCCdh1-dependent proteasome degradation pathway" This is functional evidendce that Cdh1 is indeed localizated in the postsynapse.. Experimental description: Cortical rat neurons

Annotated activities:
1. activity of Cdh1 [PMID 21186356]
   occurs in: postsynapse (part of brain) [PMID 21186356]

Gene products: Cdh1